adenosine 3',5'-bismonophosphate(4-) (Homo sapiens): relations recorded in HumanCyc
These relations were computed from reaction records, so a cited paper may support only one of the underlying steps.

adenosine 3',5'-bismonophosphate(4-) is produced from alcohol; androsterone; cerebroside; cholesterol [PMID 9799594, 11416019, 12145317, 12730293]; chondroitin 4'-sulfate; cortisol; dehydroepiandrosterone [PMID 1588921, 2268288, 8185618, 11457664, 11535246]; estrone [PMID 7678732, 7779757, 8185618, 11535246]; glycolithocholate; indoxyl; p-cresol; phenols; pregnenolone [PMID 9799594, 11457664, 12145317]; taurolithocholate [PMID 2268288]; testosterone [PMID 1588921, 16399349].
adenosine 3',5'-bismonophosphate(4-) is used to produce adenosine 5'-monophosphate(2-) [PMID 10224133, 23479625].